One subsystem of iEC1356_Bl21DE3, a genome-scale metabolic model of Escherichia coli BL21(DE3): 6 reactions and 11 genes.
The model file names no subsystems; reactions are grouped by the subsystem or pathway that their identifiers have in BiGG, VMH, KEGG or MetaCyc, so a group may be only a fragment of its pathway.

- L-Glutamine + H2O -> L-Glutamate + Ammonium in the periplasm. Glutaminase (EC 6.3.5.2, 4.3.3.6, 6.3.5.5, 1.4.7.1, 6.3.5.4, 3.5.1.2, 6.3.4.2, 1.4.1.13, 3.5.1.38), encoded by ECD_RS14560.
- L-Glutamate + H+ -> 4-Aminobutanoate + CO2 in the cytosol. Glutamate Decarboxylase (EC 4.1.1.15), encoded by ECD_RS17575 or ECD_RS07720.
- 2-Oxoglutarate + L-Glutamine + H+ + Nicotinamide adenine dinucleotide phosphate - reduced -> 2 L-Glutamate + Nicotinamide adenine dinucleotide phosphate in the cytosol. Glutamate synthase (NADPH) (EC 1.4.1.13), encoded by ECD_RS16020 and ECD_RS16025.
- L-Glutamate + H2O + Nicotinamide adenine dinucleotide phosphate <-> 2-Oxoglutarate + H+ + Nicotinamide adenine dinucleotide phosphate - reduced + Ammonium in the cytosol. Glutamate dehydrogenase (NADP) (EC 1.4.1.13, 1.4.1.3, 1.4.1.4), encoded by ECD_RS09075.
- ATP + L-Glutamate + Ammonium -> ADP + L-Glutamine + H+ + Phosphate in the cytosol. Glutamine synthetase (EC 6.3.1.2), encoded by ECD_RS19670 or ECD_RS06820.
- L-Glutamine + H2O -> L-Glutamate + Ammonium in the cytosol. Glutaminase (EC 6.3.5.2, 4.3.3.6, 6.3.5.5, 1.4.7.1, 6.3.5.4, 3.5.1.2, 6.3.4.2, 1.4.1.13, 3.5.1.38), encoded by pabB [ECD_RS09360] or ECD_RS02280 or ECD_RS07870.

Subsystem: Glutamate metabolism